Kinetic measurements of one enzymatic reaction
Ochrobactrum anthropi: D-stereospecific aminopeptidase (EC 3.4.11.19).
  - forward direction; pH 8, 30 °C; concentration(D-Alanine n-butylamide) 0 to 0.1 M, Km(D-Alanine n-butylamide) 0.00073 M, Vmax 0.01117 katal g^-1

Reaction: H2O + D-Alanine n-butylamide <-> D-Alanine + Butylamine (SABIO-RK)